DosR regulon
Rhodococcus sp. RHA1, RegPrecise 3

Biological process: Dormancy
Effector: Oxygen; Carbon monoxide; Nitric oxide
Regulator family: LuxR
Regulator locus tag: RHA1_ro00048, RHA1_ro02256
Regulog: DosR - Actinomycetales
Regulator type: Transcription factor
Regulation mode: activator
Size: 35 genes in 18 operons
Method: comparative genomics reconstruction; positions are relative to the first gene's start codon

Regulated operons:
- RHA1_ro00030-RHA1_ro00029-usp. Sites: TAGGGCCGATGGTCACTG at -90 (score 4.7); TCGGGCCGGAAGACCCTA at -52 (score 4.3). Genes: RHA1_ro00030: ABC transporter, ATP-binding protein; RHA1_ro00029: probable ABC transporter, permease component; usp (RHA1_ro00028): universal stress protein.
- RHA1_ro00059-RHA1_ro00060-Rv1996. Sites: CAGGGCATTTGGACCCTT at -127 (score 4.3); TGAGGTCCTAGGACCCTT at -68 (score 4.3). Genes: RHA1_ro00059: probable IMP dehydrogenase; RHA1_ro00060: hypothetical protein; Rv1996 (RHA1_ro00061): universal stress protein.
- RHA1_ro00025-DGAT-DGAT. Site: CGATGACCTTGGGCCCTA at -137 (score 4.3). Genes: RHA1_ro00025: hypothetical protein; DGAT (RHA1_ro00024): wax-dgat acyltransferase; DGAT (RHA1_ro00023): wax-dgat acyltransferase.
- RHA1_ro03145-RHA1_ro03146. Site: AGGGGCACGAAGTCCCGA at -96 (score 3.8). Genes: RHA1_ro03145: hypothetical protein; RHA1_ro03146: metal cation transporting ATPase, P-type ATPase superfamily.
- DGAT. Site: TAGGGACTTTCGGCCCTA at -316 (score 5.1). Genes: DGAT (RHA1_ro05356): wax-dgat acyltransferase.
- DGAT. Site: CCGGGACTTTCGGCCTCG at -188 (score 4.3). Genes: DGAT (RHA1_ro08645): wax-dgat acyltransferase.
- dosR-dosS. Site: TGGTGACTTTCGGCCCTG at -489 (score 4.4). Genes: dosR (RHA1_ro00048): two component transcriptional regulator, DosR; dosS (RHA1_ro00049): two-component sensor histidine kinase, DosS.
- acg-Rv1996. Site: CGATGACCTACGGCCCTA at -110 (score 4.3). Genes: acg (RHA1_ro00027): nitroreductase; Rv1996 (RHA1_ro00026): universal stress protein.
- Rv3131-RHA1_ro02258. Site: TCGGGACCTTCGACCCAA at -89 (score 4.4). Genes: Rv3131 (RHA1_ro02257): nitroreductase; RHA1_ro02258: putative fatty acid desaturase.
- usp-RHA1_ro02262-usp. Site: TGGGGACTTAAGTCCCTC at -73 (score 4.8). Genes: usp (RHA1_ro02263): universal stress protein; RHA1_ro02262: probable oxidoreductase; usp (RHA1_ro02261): universal stress protein.
- Mmcs_1080. Site: CCGTGACGTTGGTCCCTT at -148 (score 4.3). Genes: Mmcs_1080 (RHA1_ro08739): hypothetical protein.
- Mmcs_1106-Rv2004c-pfkB. Site: CGAGGACCAAAGGCTCTG at -79 (score 4.3). Genes: Mmcs_1106 (RHA1_ro00054): GCN5-related N-acetyltransferase; Rv2004c (RHA1_ro00055): hypothetical protein; pfkB (RHA1_ro00056): probable phosphofructokinase.
- nitroreductase. Sites: TAGGGTCTTCCGGCCCGA at -123 (score 4.3); CAGTGACCATCGGCCCTA at -85 (score 4.7). Genes: nitroreductase (RHA1_ro00031): nitroreductase.
- RHA1_ro00053-MMAR_3503-RHA1_ro00051. Site: CAGAGCCTTTGGTCCTCG at -115 (score 4.3). Genes: RHA1_ro00053: hypothetical protein; MMAR_3503 (RHA1_ro00052): metal cation transporter p-type ATPase; RHA1_ro00051: cation transporting ATPase.
- RHA1_ro00058-RHA1_ro00057. Sites: AAGGGTCCTAGGACCTCA at -176 (score 4.3); AAGGGTCCAAATGCCCTG at -117 (score 4.3). Genes: RHA1_ro00058: 3-oxoacyl-(acyl-carrier protein) synthase; RHA1_ro00057: 3-oxoacyl-[acyl-carrier-protein] synthase III.
- dosR. Site: TTGGGTCGAAGGTCCCGA at -101 (score 4.4). Genes: dosR (RHA1_ro02256): two component transcriptional regulator, DosR.
- RHA1_ro00042. Site: TAGGGTCTACCGTCACTT at -69 (score 4.1). Genes: RHA1_ro00042: universal stress protein.
- usp. Site: TGGGGACCTTCTCCCCTA at -92 (score 3.9). Genes: usp (RHA1_ro00050): universal stress protein.
